# Insulin secretion - Homo sapiens (human)
KEGG pathway hsa04911
Organism: Homo sapiens (human) (Eukaryotes > Animals > Mammals > Primates)
Class: Organismal Systems > Endocrine system

Pancreatic beta cells are specialised endocrine cells that continuously sense the levels of blood sugar and other fuels and, in response, secrete insulin to maintain normal fuel homeostasis. Glucose-induced insulin secretion and its potentiation constitute the principal mechanism of insulin release. Glucose is transported by the glucose transporter (GLUT) into the pancreatic beta-cell. Metabolism of glucose generates ATP, which inhibits ATP-sensitive K+ channels and causes voltage-dependent Ca2+ influx. Elevation of [Ca2+]i triggers exocytotic release of insulin granules. Insulin secretion is further regulated by several hormones and neurotransmitters. Peptide hormones, such as glucagon-like peptide 1 (GLP-1), increase cAMP levels and thereby potentiate insulin secretion via the combined action of PKA and Epac2. Achetylcholine (ACh), a major parasympathetic neurotransmitter, binds to Gq-coupled receptors and activates phospholipase C- (PLC-), and the stimulatory effects involve activation of protein kinase C (PKC), which stimulates exocytosis. In addition, ACh mobilizes intracellular Ca2+ by activation of IP3 receptors.

Interactions and regulation:
Key: -> activation, -| inhibition, => induced expression, =| repressed expression, --- binding, -+- dissociation, ..> indirect effect, -/- lost interaction, ... state change.
ATP -| TRPM4; ABCC8
Calcium cation -> CAMK2A group (CAMK2A, CAMK2B, CAMK2D, CAMK2G)
GCG -> GLP1R
GLP1R -> GNAS
GNAS -> ADCY1 group (ADCY1, ADCY2, ADCY3, ADCY5, ADCY6, ADCY7, ADCY8, ADCY9, ADCY4)
ADCY1 group -> 3',5'-Cyclic AMP
3',5'-Cyclic AMP -> PRKACA/PRKACB/PRKACG; RAPGEF4
PRKACA/PRKACB/PRKACG -> CREB3 group (CREB3, CREB1, ATF2, ATF6B, CREB3L4, ATF4, CREB3L2, CREB3L3, CREB3L1, CREB5); CACNA1C group (CACNA1C, CACNA1D, CACNA1F, CACNA1S); PDX1; ITPR3
PRKACA/PRKACB/PRKACG -| ABCC8
PDX1 => INS
CREB3 group => INS
RAPGEF4 -> the complex of RIMS2 + PCLO; RYR2
RAPGEF4 -| ABCC8
the complex of RIMS2 + PCLO -> RAB3A
GIP -> GPR119
GPR119 -> GNAS
ADCYAP1 -> ADCYAP1R1
ADCYAP1R1 -> GNAS; GNA11/GNAQ
GNA11/GNAQ -> PLCB1 group (PLCB1, PLCB2, PLCB3, PLCB4)
PLCB1 group -> D-myo-Inositol 1,4,5-trisphosphate; Diacylglycerol
D-myo-Inositol 1,4,5-trisphosphate -> ITPR3
Diacylglycerol -> PRKCA/PRKCB/PRKCG
CCK -> CCKAR
CCKAR -> GNA11/GNAQ
Acetylcholine -> CHRM3
CHRM3 -> GNA11/GNAQ
Fatty acid -> FFAR1
FFAR1 -> GNA11/GNAQ

Genes:
KCNMB2 (10242): potassium calcium-activated channel subfamily M regulatory beta subunit 2 [K04938]
CREB3 (10488): cAMP responsive element binding protein 3 [K09048]
ADCY1 (107): adenylate cyclase 1 [K08041; EC 4.6.1.1]
ADCY2 (108): adenylate cyclase 2 [K08042; EC 4.6.1.1]
ADCY3 (109): adenylate cyclase 3 [K08043; EC 4.6.1.1]
RAPGEF4 (11069): Rap guanine nucleotide exchange factor 4 [K04351]
ADCY5 (111): adenylate cyclase 5 [K08045; EC 4.6.1.1]
ADCY6 (112): adenylate cyclase 6 [K08046; EC 4.6.1.1]
ADCY7 (113): adenylate cyclase 7 [K08047; EC 4.6.1.1]
CHRM3 (1131): cholinergic receptor muscarinic 3 [K04131]
ADCY8 (114): adenylate cyclase 8 [K08048; EC 4.6.1.1]
ADCY9 (115): adenylate cyclase 9 [K08049; EC 4.6.1.1]
ADCYAP1 (116): adenylate cyclase activating polypeptide 1 [K05262]
ADCYAP1R1 (117): ADCYAP receptor type I [K04587]
CREB1 (1385): cAMP responsive element binding protein 1 [K05870]
ATF2 (1386): activating transcription factor 2 [K04450]
ATF6B (1388): activating transcription factor 6 beta [K09049]
GPR119 (139760): G protein-coupled receptor 119 [K08424]
CREB3L4 (148327): cAMP responsive element binding protein 3 like 4 [K09048]
KCNU1 (157855): potassium calcium-activated channel subfamily U member 1 [K05274]
ADCY4 (196883): adenylate cyclase 4 [K08044; EC 4.6.1.1]
PLCB1 (23236): phospholipase C beta 1 [K05858; EC 3.1.4.11]
ATP1B4 (23439): ATPase Na+/K+ transporting family member beta 4 [K01540]
GCG (2641): glucagon [K05259]
GCK (2645): glucokinase [K12407; EC 2.7.1.2]
GIP (2695): gastric inhibitory polypeptide [K05258]
KCNMB3 (27094): potassium calcium-activated channel subfamily M regulatory beta subunit 3 [K04939]
KCNMB4 (27345): potassium calcium-activated channel subfamily M regulatory beta subunit 4 [K04941]
GLP1R (2740): glucagon like peptide 1 receptor [K04581]
PCLO (27445): piccolo presynaptic cytomatrix protein [K16882]
GNA11 (2767): G protein subunit alpha 11 [K04635]
GNAQ (2776): G protein subunit alpha q [K04634]
GNAS (2778): GNAS complex locus [K04632]
FFAR1 (2864): free fatty acid receptor 1 [K04325]
INS (3630): insulin [K04526]
PDX1 (3651): pancreatic and duodenal homeobox 1 [K07594]
ITPR3 (3710): inositol 1,4,5-trisphosphate receptor type 3 [K04960]
KCNJ11 (3767): potassium inwardly rectifying channel subfamily J member 11 [K05004]
KCNMA1 (3778): potassium calcium-activated channel subfamily M alpha 1 [K04936]
KCNMB1 (3779): potassium calcium-activated channel subfamily M regulatory beta subunit 1 [K04937]
KCNN1 (3780): potassium calcium-activated channel subfamily N member 1 [K04942]
KCNN2 (3781): potassium calcium-activated channel subfamily N member 2 [K04943]
KCNN3 (3782): potassium calcium-activated channel subfamily N member 3 [K04944]
KCNN4 (3783): potassium calcium-activated channel subfamily N member 4 [K04945]
ATF4 (468): activating transcription factor 4 [K04374]
ATP1A1 (476): ATPase Na+/K+ transporting subunit alpha 1 [K01539; EC 7.2.2.13]
ATP1A2 (477): ATPase Na+/K+ transporting subunit alpha 2 [K01539; EC 7.2.2.13]
ATP1A3 (478): ATPase Na+/K+ transporting subunit alpha 3 [K01539; EC 7.2.2.13]
ATP1A4 (480): ATPase Na+/K+ transporting subunit alpha 4 [K01539; EC 7.2.2.13]
ATP1B1 (481): ATPase Na+/K+ transporting subunit beta 1 [K01540]
ATP1B2 (482): ATPase Na+/K+ transporting subunit beta 2 [K01540]
ATP1B3 (483): ATPase Na+/K+ transporting subunit beta 3 [K01540]
FXYD2 (486): FXYD domain containing ion transport regulator 2 [K01538]
PLCB2 (5330): phospholipase C beta 2 [K05858; EC 3.1.4.11]
PLCB3 (5331): phospholipase C beta 3 [K05858; EC 3.1.4.11]
PLCB4 (5332): phospholipase C beta 4 [K05858; EC 3.1.4.11]
TRPM4 (54795): transient receptor potential cation channel subfamily M member 4 [K04979]
PRKACA (5566): protein kinase cAMP-activated catalytic subunit alpha [K04345; EC 2.7.11.11]
PRKACB (5567): protein kinase cAMP-activated catalytic subunit beta [K04345; EC 2.7.11.11]
PRKACG (5568): protein kinase cAMP-activated catalytic subunit gamma [K04345; EC 2.7.11.11]
PRKCA (5578): protein kinase C alpha [K02677; EC 2.7.11.13]
PRKCB (5579): protein kinase C beta [K02677, K19662; EC 2.7.11.13, 2.7.11.13]
PRKCG (5582): protein kinase C gamma [K02677, K19663; EC 2.7.11.13, 2.7.11.13]
RAB3A (5864): RAB3A, member RAS oncogene family [K07882]
RYR2 (6262): ryanodine receptor 2 [K04962]
CREB3L2 (64764): cAMP responsive element binding protein 3 like 2 [K09048]
SLC2A1 (6513): solute carrier family 2 member 1 [K07299]
SLC2A2 (6514): solute carrier family 2 member 2 [K07593]
SNAP25 (6616): synaptosome associated protein 25 [K18211]
STX1A (6804): syntaxin 1A [K04560]
ABCC8 (6833): ATP binding cassette subfamily C member 8 [K05032]
VAMP2 (6844): vesicle associated membrane protein 2 [K13504]
CACNA1C (775): calcium voltage-gated channel subunit alpha1 C [K04850]
CACNA1D (776): calcium voltage-gated channel subunit alpha1 D [K04851]
CACNA1F (778): calcium voltage-gated channel subunit alpha1 F [K04853]
CACNA1S (779): calcium voltage-gated channel subunit alpha1 S [K04857]
CAMK2A (815): calcium/calmodulin dependent protein kinase II alpha [K04515; EC 2.7.11.17]
CAMK2B (816): calcium/calmodulin dependent protein kinase II beta [K04515; EC 2.7.11.17]
CAMK2D (817): calcium/calmodulin dependent protein kinase II delta [K04515; EC 2.7.11.17]
CAMK2G (818): calcium/calmodulin dependent protein kinase II gamma [K04515; EC 2.7.11.17]
CREB3L3 (84699): cAMP responsive element binding protein 3 like 3 [K09048]
CCK (885): cholecystokinin [K05226]
CCKAR (886): cholecystokinin A receptor [K04194]
CREB3L1 (90993): cAMP responsive element binding protein 3 like 1 [K09048]
CREB5 (9586): cAMP responsive element binding protein 5 [K09047]
RIMS2 (9699): regulating synaptic membrane exocytosis 2 [K15297]

Compounds on the reference map, across all species:
ATP; Pyruvate; D-Glucose; Calcium cation; D-Glucose 6-phosphate; Fatty acid; Diacylglycerol; Potassium cation; 3',5'-Cyclic AMP; D-myo-Inositol 1,4,5-trisphosphate; Sodium cation; Acetylcholine

Drugs:
Acetohexamide (JP18/USP/INN); Chlorpropamide (JP18/USP/INN); Diazoxide (JAN/USP/INN); Glipizide (USP/INN); Glyburide (USP); Tolazamide (JAN/USP/INN); Tolbutamide (JAN/USP/INN); Glimepiride (JP18/USP/INN); Repaglinide (JAN/USP/INN); Nateglinide (JP18/USP/INN); Glymidine sodium (JAN/USAN/INN); Gliclazide (JP18/INN); Glyclopyramide (JAN/INN); Mitiglinide calcium hydrate (JP18); Carbutamide (INN); Glibornuride (USAN/INN); Gliquidone (INN); Devazepide (USAN/INN); Tarazepide (INN); Exenatide (JAN/USAN/INN); Linogliride (USAN/INN); Linogliride fumarate (USAN); Tolbutamide sodium, sterile; Liraglutide (USAN/INN); Metahexamide (INN); Glisoxepide (INN); Albiglutide (USAN); Taspoglutide (USAN/INN); Lixisenatide (JAN/USAN/INN); Dulaglutide (USAN/INN); Semaglutide (USAN/INN); Pegapamodutide (USAN/INN); Insulin glargine and lixisenatide; Cotadutide (USAN/INN); Tirzepatide (JAN/USAN); Avexitide (USAN/INN); Avexitide acetate (USAN); Insulin degludec and liraglutide; Efinopegdutide (USAN/INN); Danuglipron (USAN); Danuglipron tromethamine (USAN); Beinaglutide (INN); Efpeglenatide (USAN/INN); Mazdutide (USAN/INN); Retatrutide (USAN); Orforglipron calcium (JAN/USAN); Orforglipron (USAN); Lotiglipron (USAN); Lotiglipron tromethamine (USAN); Pemvidutide (USAN/INN); Survodutide (USAN/INN); Diazoxide choline (USAN); Naperiglipron (USAN); Naperiglipron erbumine (USAN); Vanoglipel (USAN)

Related pathways:
Citrate cycle (TCA cycle); Calcium signaling pathway

References:
Seino S et al. Pancreatic beta-cell signaling: toward better understanding of diabetes and its treatment. Proc Jpn Acad Ser B Phys Biol Sci 86:563-77 (2010) doi:10.2183/pjab.86.563
Jitrapakdee S et al. Regulation of insulin secretion: role of mitochondrial signalling. Diabetologia 53:1019-32 (2010) doi:10.1007/s00125-010-1685-0
Rorsman P and Braun M. Regulation of insulin secretion in human pancreatic islets. Annu Rev Physiol 75:155-79 (2013) doi:10.1146/annurev-physiol-030212-183754
Jones PM and Persaud SJ. Protein kinases, protein phosphorylation, and the regulation of insulin secretion from pancreatic beta-cells. Endocr Rev 19:429-61 (1998) PMID:9715374
MacDonald PE. Signal integration at the level of ion channel and exocytotic function in pancreatic beta-cells. Am J Physiol Endocrinol Metab 301:E1065-9 (2011) doi:10.1152/ajpendo.00426.2011
Lang J. Molecular mechanisms and regulation of insulin exocytosis as a paradigm of endocrine secretion. Eur J Biochem 259:3-17 (1999) PMID:9914469
Kieffer TJ and Habener JF. The glucagon-like peptides. Endocr Rev 20:876-913 (1999) doi:10.1210/edrv.20.6.0385
Girard J. The incretins: from the concept to their use in the treatment of type 2 diabetes. Part A: incretins: concept and physiological functions. Diabetes Metab 34:550-9 (2008) doi:10.1016/j.diabet.2008.09.001
Holz GG. New insights concerning the glucose-dependent insulin secretagogue action of glucagon-like peptide-1 in pancreatic beta-cells. Horm Metab Res 36:787-94 (2004) doi:10.1055/s-2004-826165
Holst JJ and Gromada J. Role of incretin hormones in the regulation of insulin secretion in diabetic and nondiabetic humans. Am J Physiol Endocrinol Metab 287:E199-206 (2004) doi:10.1152/ajpendo.00545.2003
Doyle ME and Egan JM. Mechanisms of action of glucagon-like peptide 1 in the pancreas. Pharmacol Ther 113:546-93 (2007) doi:10.1016/j.pharmthera.2006.11.007
Kim W and Egan JM. The role of incretins in glucose homeostasis and diabetes treatment. Pharmacol Rev 60:470-512 (2008) doi:10.1124/pr.108.000604
Seino S et al. Roles of cAMP signalling in insulin granule exocytosis. Diabetes Obes Metab 11 Suppl 4:180-8 (2009) doi:10.1111/j.1463-1326.2009.01108.x
Tengholm A. Cyclic AMP dynamics in the pancreatic beta-cell. Ups J Med Sci 117:355-69 (2012) doi:10.3109/03009734.2012.724732
Holz GG. Epac: A new cAMP-binding protein in support of glucagon-like peptide-1 receptor-mediated signal transduction in the pancreatic beta-cell. Diabetes 53:5-13 (2004) doi:10.2337/diabetes.53.1.5
Gloerich M and Bos JL. Epac: defining a new mechanism for cAMP action. Annu Rev Pharmacol Toxicol 50:355-75 (2010) doi:10.1146/annurev.pharmtox.010909.105714
Bos JL. Epac proteins: multi-purpose cAMP targets. Trends Biochem Sci 31:680-6 (2006) doi:10.1016/j.tibs.2006.10.002
Filipsson K et al. The neuropeptide pituitary adenylate cyclase-activating polypeptide and islet function. Diabetes 50:1959-69 (2001) doi:10.2337/diabetes.50.9.1959
Kebede MA et al. Lipid receptors and islet function: therapeutic implications? Diabetes Obes Metab 11 Suppl 4:10-20 (2009) doi:10.1111/j.1463-1326.2009.01114.x
Morgan NG and Dhayal S. G-protein coupled receptors mediating long chain fatty acid signalling in the pancreatic beta-cell. Biochem Pharmacol 78:1419-27 (2009) doi:10.1016/j.bcp.2009.07.020
